Enlarged parietal foramina/cranium bifidum
KEGG disease H00475
Category: Congenital malformation

Enlarged parietal foramina/cranium bifidum is characterised by oval defects in the parietal bones. It results from incomplete ossification of the parietal bones during development and is caused by ALX4 or MSX2 gene mutations.

Genes
(parietal foramina 1, parietal foramina with cleidocranial dysplasia) MSX2 (msh homeobox 2)
(parietal foramina 2) ALX4 (ALX homeobox 4)

Classification
Human diseases in ICD-11 classification > 20 Developmental anomalies > Structural developmental anomalies primarily affecting one body system > Structural developmental anomalies of the skeleton > LB70  Structural developmental anomalies of cranium

Cross-references
ICD-11: LB70.Y
MeSH: C566826
OMIM: 168500 609597 168550

References
Wilkie AOM and Mavrogiannis LA. Enlarged Parietal Foramina/Cranium Bifidum GeneReviews (1993)
Wuyts W et al. The ALX4 homeobox gene is mutated in patients with ossification defects of the skull (foramina parietalia permagna, OMIM 168500). J Med Genet 37:916-20 (2000) doi:10.1136/jmg.37.12.916
Bello TO et al. Foramina parietalia permagna in a Nigerian family. West Afr J Med 28:182-4 (2009) doi:10.4314/wajm.v28i3.48433
